A biochemical reaction

[Equation]
N-Hydroxy-L-tryptophan + [Reduced NADPH---hemoprotein reductase] + Oxygen <=> N,N-Dihydroxy-L-tryptophan + [Oxidized NADPH---hemoprotein reductase] + H2O

[Compounds]
H2O (C00001, H2O)
Oxygen (C00007, O2)
[Reduced NADPH---hemoprotein reductase] (C03024)
[Oxidized NADPH---hemoprotein reductase] (C03161)
N-Hydroxy-L-tryptophan (C19716, C11H12N2O3)
N,N-Dihydroxy-L-tryptophan (C19717, C11H12N2O4)

[Substrate-product pairs]
N-Hydroxy-L-tryptophan / N,N-Dihydroxy-L-tryptophan (RC01918)

Name of this reaction: N-hydroxy-L-tryptophan,[reduced NADPH---hemoprotein reductase]:oxygen oxidoreductase (N-hydroxylating)
KEGG reaction R09584

[Enzymes]
tryptophan N-monooxygenase (EC 1.14.14.156)
Transferred to 1.14.14.156 (EC 1.14.13.125)

[Comment]
the second step of three-step reaction (see R08160, R09583+R09584+R09585)

[Cross-references]
RHEA: 25012
